Dynamics of Wnt signalling
Signalling dynamics in embryonic development. Katharina F. Sonnen, et al. Biochem J. 2021 Dec 10;478(23):4045-4070. PMC8718268, F4

(A) Wnts are secreted proteins that are lipidated in the ER by Porcupine. Wntless/ Evi regulates Wnt secretion. In the signal-receiving cell, many Wnt ligands induce the β-catenin-dependent signalling cascade. In the absence of Wnt, β-catenin is constantly phosphorylated by the destruction complex and marked for degradation by the proteasome. When Wnt binds to its receptor Fzd and the co-receptor LRP5/6, Dvl and the destruction complex are recruited to the plasma membrane. This prevents phosphorylation and degradation of β-catenin, which results in the accumulation of hypo-phosphorylated β-catenin in the cytoplasm. β-Catenin travels to the nucleus to modulate gene expression by interacting with the transcription factor TCF/LEF. Several Wnt target genes function as negative regulators of the pathway, such as Axin2, Dkk and Rnf43/Znrf3. Rnf43/Znrf3 marks Fzd for proteasomal degradation. When RSPO binds to Lgr, this complex recruits and inhibits Rnf43/Znrf3. This double-negative regulation amplifies Wnt signalling activity. (B) Periodic segmentation of mammalian embryos or somitogenesis is regulated by oscillations of Wnt, Notch and Fgf signalling. Coupling between cells via Notch signalling leads to the formation of signalling waves (in orange) travelling from the posterior tip to the anterior side of the presomitic mesoderm (PSM), where segment formation is induced. In addition to signalling waves, the tissue is organized by antagonistic gradients of Wnt/Fgf and retinoic acid (RA). (C) In mouse somitogenesis, Wnt and Notch signalling oscillations are coupled and have different dynamics in the segmenting tissue: In the posterior, Wnt and Notch signalling oscillate out-of-phase, in the anterior they oscillate in phase. This change in phase-relationship is essential for proper segmentation.

Text mining of the figure suggests these Homo sapiens genes: LRP6, LRP5, APC, CTNNB1, ZNRF3, RNF43, LGR4, LGR5, LGR6
Text mining of the figure suggests these Mus musculus genes: Lrp6, Lrp5, Apc, Ctnnb1, Znrf3, Rnf43, Axin2, Lgr4, Lgr5, Lgr6
